Pathway: LPS lipid A biosynthesis
Organism: Paraburkholderia phytofirmans (strain DSM 17436 / LMG 22146 / PsJN) (Burkholderia phytofirmans)

Class: Bacterial outer membrane biogenesis

Member: Bifunctional protein GlmU, gene glmU (Bphyt_3729), UniProt B2T6U5, EC 2.7.7.23, 2.3.1.157
  alpha-D-glucosamine 1-phosphate + acetyl-CoA = N-acetyl-alpha-D-glucosamine 1-phosphate + CoA + H(+) [RHEA:13725]
  N-acetyl-alpha-D-glucosamine 1-phosphate + UTP + H(+) = UDP-N-acetyl-alpha-D-glucosamine + diphosphate [RHEA:13509]
  Cofactors: Mg(2+)
  Location: Cytoplasm
  Evidence for the pathway: by sequence model
Member: Lipid-A-disaccharide synthase, gene lpxB (Bphyt_2442), UniProt B2T5I1, EC 2.4.1.182
  a lipid X + a UDP-2-N,3-O-bis[(3R)-3-hydroxyacyl]-alpha-D-glucosamine = a lipid A disaccharide + UDP + H(+) [RHEA:67828]
  Function: Condensation of UDP-2,3-diacylglucosamine and 2,3-diacylglucosamine-1-phosphate to form lipid A disaccharide, a precursor of lipid A, a phosphorylated glycolipid that anchors the lipopolysaccharide to the outer membrane of the cell.
  Evidence for the pathway: by sequence model
Member: UDP-3-O-acylglucosamine N-acyltransferase, gene lpxD (Bphyt_2445), UniProt B2T5I4, EC 2.3.1.191
  a UDP-3-O-[(3R)-3-hydroxyacyl]-alpha-D-glucosamine + a (3R)-hydroxyacyl-[ACP] = a UDP-2-N,3-O-bis[(3R)-3-hydroxyacyl]-alpha-D-glucosamine + holo-[ACP] + H(+) [RHEA:53836]
  Function: Catalyzes the N-acylation of UDP-3-O-acylglucosamine using 3-hydroxyacyl-ACP as the acyl donor. Is involved in the biosynthesis of lipid A, a phosphorylated glycolipid that anchors the lipopolysaccharide to the outer membrane of the cell.
  Evidence for the pathway: by sequence model
